Reaction: 2 6,7-dimethyl-8-(1-D-ribityl)lumazine (MNXM1364402) + phosphate (MNXM9) = 5-Amino-6--5-phosphoribitylaminouracil (MNXM1365375) + 4--1-D-Ribitylamino-5-aminouracil (MNXM1371814)
Not balanced or not checked.
Compounds:
- 6,7-dimethyl-8-(1-D-ribityl)lumazine (MNXM1364402; chebi:58201), C13H17N4O6, charge -1, SMILES CC1=C(C)N(C[C@H](O)[C@H](O)[C@H](O)CO)C2=NC(=O)[N-]C(=O)C2=N1
- phosphate (MNXM9; chebi:43474), HO4P, charge -2, SMILES [H]OP(=O)([O-])[O-]
- 5-Amino-6--5-phosphoribitylaminouracil (MNXM1365375; seedM:cpd02720), C9H15N4O9P, charge -2, SMILES NC1C(=O)NC(=O)N=C1NC[C@H](O)[C@H](O)[C@H](O)COP(=O)([O-])[O-]
- 4--1-D-Ribitylamino-5-aminouracil (MNXM1371814; seedM:cpd02882), C9H16N4O6, charge 0, SMILES NC1C(=O)NC(=O)N=C1NC[C@H](O)[C@H](O)[C@H](O)CO

The same reaction in each source database:
- ModelSEED: 5-Amino-6--5-phosphoribitylaminouracil + 4--1-D-Ribitylamino-5-aminouracil = Phosphate + 2 6-7-Dimethyl-8--1-D-ribityllumazine

Names: riboflavin synthase alpha chain; rll_394

Source identifiers: ModelSEED rxn11279
MetaNetX MNXR136584
